Organism: Homo sapiens
EC: 2.7.11.1
Location: Nucleus; Cytoplasm; Endoplasmic reticulum
General function: Involved in protein serine/threonine kinase activity
Specific function: Protein kinase that plays an important role in cellular stress response. Activates certain potassium, sodium, and chloride channels, suggesting an involvement in the regulation of processes such as cell survival, neuronal excitability and renal sodium excretion. Sustained high levels and activity may contribute to conditions such as hypertension and diabetic nephropathy. Mediates cell survival signals, phosphorylates and negatively regulates pro-apoptotic FOXO3A. Phosphorylates NEDD4L, which leads to its inactivation and to the subsequent activation of various channels and transporters such as ENaC, KCNA3/Kv1.3 or EAAT1. Isoform 2 exhibited a greater effect on cell plasma membrane expression of ENaC and Na(+) transport than isoform 1
Domains: Pkinase (PF00069), Pkinase_C (PF00433)

Associated metabolites:
Chloride ion; Sodium; Aldosterone (PMID 17202226); Adenosine triphosphate; ADP; Flavin mononucleotide (PMID 10592235)

Gene Ontology:
Function: catalytic activity; protein kinase activity; protein serine/threonine kinase activity; purine nucleoside binding; binding; transferase activity; transferase activity, transferring phosphorus-containing groups; kinase activity; nucleoside binding; adenyl nucleotide binding; adenyl ribonucleotide binding; atp binding
Process: metabolic process; phosphorylation; phosphate metabolic process; phosphorus metabolic process; cellular metabolic process; protein amino acid phosphorylation

References:
PMID 14574404, PMID 14702039, PMID 15489334, PMID 18691976, PMID 19369195, PMID 17344846, PMID 9114008, PMID 9722955, PMID 18753299, PMID 10548550, PMID 10191262, PMID 10884438, PMID 11154281, PMID 11696533, PMID 12397388, PMID 12911626, PMID 12631736, PMID 15040001, PMID 15576372, PMID 18334630

Protein: Serine/threonine-protein kinase Sgk1 (gene SGK1, UniProt O00141, HMDBP01258, locus 6q23); also called Serum/glucocorticoid-regulated kinase 1